Causal activity model. Organism: Saccharomyces cerevisiae S288C.

1. sodium:proton antiporter activity, enabled by NHX1 [PMID 10998367, PMID 15635088]
   occurs in: fungal-type vacuole membrane [PMID 20826459]

Gene products: NHX1

Model: Nhx1p controls multivesicular body-vacuolar lysosome fusion